C30-mycocerosyl-MAS (cpd36154) in ModelSEED biochemistry

formula C44H84N3O9PR2S, charge 0; SMILES *[NH2+][C@@H](COP(=O)([O-])OCC(C)(C)[C@@H](O)C(=O)NCCC(=O)NCCSC(=O)[C@H](C)C[C@H](C)C[C@H](C)C[C@H](C)CCCCCCCCCCCCCCCCCC)C(*)=O

Synonyms: C30-mycocerosyl-[mycocerosic acid synthase]

MetaCyc C30-mycocerosyl-MAS

Formed in:
- 8 NADPH + 12 H+ + 4 D-methylmalonyl-CoA + Stearoyl-[acyl-carrier protein] <=> 4 H2O + 8 NADP + 4 CoA + 4 CO2 + C30-mycocerosyl-MAS (rxn44430)
Consumed in:
- (3R,4S,9R,11R)-27-(4-hydroxyphenyl)-3-methoxy-4-methylheptacosane-9,11-diol + 2 C30-mycocerosyl-MAS <=> 2 ACP + C95-dimycocerosyl phenolphthiocerol (rxn40740, EC 2.3.1.cx)
- H2O + C30-mycocerosyl-MAS <=> H+ + ACP + (2R,4R,6R,8R)-2,4,6,8-tetramethylhexacosanoate (rxn45906)